Regulon: Rgg regulon
Organism: Streptococcus gordonii str. Challis substr. CH1
Source: RegPrecise 3
Regulator type: Transcription factor
Regulation mode: activator
Size: 3 genes in 3 operons
Method: comparative genomics reconstruction; positions are relative to the first gene's start codon
Biological process: Cell wall metabolism
Regulator family: XRE
Regulator locus tag: SGO_0496
Regulog: Rgg - Streptococcaceae

Regulated operons:
Operon dsg
  Site: CGTTGAATATATGCAACA at -235 (score 6)
  dsg (SGO_0498): Predicted sugar efflux protein
Operon rgg
  Site: TATTACATATATGCAAGT at -23 (score 5.8)
  rgg (SGO_0496): Glucosyltransferase transcriptional regulator, MutR family
Operon gtfG
  Site: AGTTGCAGATTTGCAAAT at -91 (score 5.6)
  gtfG (SGO_0497): Glucosyltransferase G
